Mouse Models for Application in Colorectal Cancer: Understanding the Pathogenesis and Relevance to the Human Condition
Mouse Models for Application in Colorectal Cancer: Understanding the Pathogenesis and Relevance to the Human Condition. Chuangen Li, et al. Biomedicines. 2022 Jul;10(7):1710. PMC9313309, F2

Mechanism of AOM/DSS-induced mouse model. (A) Molecular alterations in different stages of AOM/DSS-induced colon tumorigenesis. AOM/DSS treatment induces the progression from polyps/ACFs and adenomas to adenocarcinomas. Different genes are correlated with each stage of AOM/DSS-induced tumorigenesis. (B) Mechanism of AOM/DSS-induced colon tumorigenesis. AOM induces DNA methylation and activates or mutates cancer-related pathways to initiate tumorigenesis. DSS treatment upregulates Il-6 and Tnf-α expressions in the colon. SphK1, which is induced by Tnf-α, drives the NF-кB/Stat3 pro-inflammatory pathway to induce inflammation and promote tumorigenesis. AOM, azoxymethane; Apc, adenomatous polyposis coli; COX2, cyclooxygenase 2; DSS, dextran sulfate sodium; Il-6, interleukin-6; iNOS, inducible nitric oxide synthase; Kras, Kirsten rat sarcoma viral oncogene homolog; NF-кB, nuclear factor kappa-light-chain-enhancer of activated B cells; p53, tumor protein p53; S1P, sphingosine-1-phosphate; S1PR1, sphingosine 1-phosphate receptor-1; SphK1, sphingosine kinase 1; Stat3, signal transducer and activator of transcription 3; Tnf-α, tumor necrosis factor-alpha; Wnt, wingless-related integration site.

Text mining of the figure suggests these Homo sapiens genes: ACF, APC, KRAS, CTNNB1, MT-CO2, S1PR1, STAT3, SPHK1
Text mining of the figure suggests these Mus musculus genes: Apc, Kras, Myc, Ctnnb1, mt-Co2, S1pr1, Stat3, Sphk1
